Acetyl-CoA biosynthesis in Staphylococcus aureus (strain Newman)

Class: Metabolic intermediate biosynthesis

Sub-pathway: acetyl-CoA from acetate
Step 1 of 2: Acetate kinase, gene ackA (NWMN_1605), UniProt A6QHP5, EC 2.7.2.1
  acetate + ATP = acetyl phosphate + ADP [RHEA:11352]
  Cofactors: Mg(2+), Mn(2+)
  Location: Cytoplasm
  Evidence for the pathway: by sequence model
